Cts3: innate immunity interactions
Curated in InnateDB. Organism: Mus musculus.

- Cts3 interacts with Irf8 (physical association; Irf8 dna, Cts3 dna). chromatin immunoprecipitation assays, myeloid progenitor cell, PMID 15947094
- Cts3 interacts with Sfpi1 (physical association; Cts3 dna). chromatin immunoprecipitation assays, myeloid progenitor cell, PMID 15947094